YOR1 (Oligomycin resistance ATP-dependent permease YOR1, P53049), Saccharomyces cerevisiae S288c
============================================================

Lipid metabolism enzyme curated in SwissLipids (SLP:000000522). Curated reactions: 1.

1. H2O + 1,2-diacyl-sn-glycero-3-phosphoethanolamine + ATP => 1,2-diacyl-sn-glycero-3-phosphoethanolamine + phosphate + ADP + H+ (RHEA:36440)